Pathway: isopentenyl diphosphate biosynthesis via DXP pathway
Organism: Stenotrophomonas maltophilia (strain R551-3)

Class: Isoprenoid biosynthesis

Sub-pathway: isopentenyl diphosphate from 1-deoxy-D-xylulose 5-phosphate
Step 2 of 6: 2-C-methyl-D-erythritol 4-phosphate cytidylyltransferase, gene ispD (Smal_1454), UniProt B4SR88, EC 2.7.7.60
  2-C-methyl-D-erythritol 4-phosphate + CTP + H(+) = 4-CDP-2-C-methyl-D-erythritol + diphosphate [RHEA:13429]
  Function: Catalyzes the formation of 4-diphosphocytidyl-2-C-methyl-D-erythritol from CTP and 2-C-methyl-D-erythritol 4-phosphate (MEP).
  Evidence for the pathway: by sequence model
Step 5 of 6: 4-hydroxy-3-methylbut-2-en-1-yl diphosphate synthase (flavodoxin), gene ispG (Smal_1524), UniProt B4SRZ0, EC 1.17.7.3
  (2E)-4-hydroxy-3-methylbut-2-enyl diphosphate + oxidized [flavodoxin] + H2O + 2 H(+) = 2-C-methyl-D-erythritol 2,4-cyclic diphosphate + reduced [flavodoxin] [RHEA:43604]
  Cofactors: [4Fe-4S] cluster
  Evidence for the pathway: by sequence model
Step 6 of 6: 4-hydroxy-3-methylbut-2-enyl diphosphate reductase, gene ispH (Smal_1127), UniProt B4SP20, EC 1.17.7.4
  isopentenyl diphosphate + 2 oxidized [2Fe-2S]-[ferredoxin] + H2O = (2E)-4-hydroxy-3-methylbut-2-enyl diphosphate + 2 reduced [2Fe-2S]-[ferredoxin] + 2 H(+) [RHEA:24488]
  dimethylallyl diphosphate + 2 oxidized [2Fe-2S]-[ferredoxin] + H2O = (2E)-4-hydroxy-3-methylbut-2-enyl diphosphate + 2 reduced [2Fe-2S]-[ferredoxin] + 2 H(+) [RHEA:24825]
  Cofactors: [4Fe-4S] cluster
  Function: Catalyzes the conversion of 1-hydroxy-2-methyl-2-(E)-butenyl 4-diphosphate (HMBPP) into a mixture of isopentenyl diphosphate (IPP) and dimethylallyl diphosphate (DMAPP). Acts in the terminal step of the DOXP/MEP pathway for isoprenoid precursor biosynthesis.
  Evidence for the pathway: by sequence model
